# NtrC regulon

Organism: Psychromonas sp. CNPT3
Source: RegPrecise 3
Regulator type: Transcription factor
Regulation mode: activator (repressor)
Size: 3 genes in 2 operons
Method: comparative genomics reconstruction; positions are relative to the first gene's start codon

Regulated operons:
- glnK-amtB. Site: TGCACTAAGGTGGTGCG at -127 (score 5). Genes: glnK (PCNPT3_12313): Nitrogen regulatory protein P-II; amtB (PCNPT3_12308): Ammonium transporter.
- glnA. Sites: AGCACCATTTATGCGCA at -163 (score 4.2); AGCACCTAAATGGTGCA at -142 (score 5.3). Genes: glnA (PCNPT3_02285): Glutamine synthetase type I (EC 6.3.1.2).

Biological process: Nitrogen assimilation
Effector: Phosphorylated NtrB, signal histidine kinase
Regulator family: Fis
Regulator locus tag: PCNPT3_02270
Regulog: NtrC - Psychromonadaceae/Aeromonadales
